# Cyclic di-3',5'-adenylate
KEGG compound C20565
Also called: Cyclic di-AMP; Cyclic bis(3'->5')diadenylate

Properties:
* Formula: C20H24N10O12P2
* Exact mass: 658.1050
* Mol weight: 658.41

Reactions:
* 2 ATP <=> 2 Diphosphate + Cyclic di-3',5'-adenylate (R10342, EC 2.7.7.85)
* Cyclic di-3',5'-adenylate + H2O <=> 5'-O-Phosphonoadenylyl-(3'->5')-adenosine (R12345, EC 3.1.4.59)

Cross-references:
* PubChem: 172232302
* PDB-CCD: 2BA[PDBj]
